TRAIL-induced apoptosis
Getting TRAIL back on track for cancer therapy. J Lemke, et al. Cell Death Differ. 2014 Sep;21(9):1350-1364. PMC4131183, Figure 3

TRAIL-induced apoptosis. In type-I cells, DISC-activated caspase-8 is sufficient to directly cleave and activate the downstream effector caspase-3. In type-II cells, activation of the mitochondrial apoptosis pathway, mediated by caspase-8-dependent cleavage of Bid, is required to achieve effector caspase activation. Truncated Bid (tBid) translocates to the mitochondria where it induces Bax/Bak-mediated mitochondrial outer membrane permeabilization (MOMP). MOMP releases pro-apoptotic factors such as cytochrome-c and Smac/DIABLO into the cytosol. Cytosolic cytochrome-c aggregates with Apaf-1 and procaspase-9 to form the apoptosome, the activation platform for caspase-9. Active caspase-9 cleaves, and thereby activates, downstream effector caspases including caspase-3. The TRAIL-induced apoptosis cascade is inhibited at various levels: (i) at the DISC, cFLIP competes with caspase-8 for binding to FADD; (ii) at the mitochondria, anti-apoptotic Bcl-2 family members like Bcl-2, Bcl-xL and Mcl-1 inhibit pro-apoptotic Bax- and Bak-mediated MOMP and (iii) at the level of effector caspases, XIAP inhibits them by direct interaction. Hence, together with the extent of DISC-generated caspase-8 activity, the ratio of the expression of caspase-3 to XIAP is crucial for categorization of a particular cell line as type-I or type-II

Automatic matches of the figure's words to Homo sapiens gene names (unchecked): FADD, MADD, BAX, BID, XIAP, DEDD
